Organism: Homo sapiens
Source: HumanCyc (gene list; steps from MetaCyc)

Steps:
1. L-glutamate + 2-oxobutanoate <=> (S)-2-aminobutanoate + 2-oxoglutarate (EC 2.6.1.-)
   enzyme: (S)-2-aminobutanoate aminotransferase, encoded by GOT1; located in cytosol
2. L-glutamate + (S)-2-aminobutanoate + ATP => γ-L-glutamyl-(S)-2-aminobutanoate + ADP + phosphate + H+ (EC 6.3.2.2)
   enzyme: glutamate--2-aminobutanoate ligase, encoded by GCLC + GCLM; inhibited by glutathione, cystamine, buthionine sulfoximine; located in cytoplasm, cytosol
3. glycine + γ-L-glutamyl-(S)-2-aminobutanoate + ATP => ophthalmate + ADP + phosphate + H+ (EC 6.3.2.3)
   enzyme: ophthalmate synthetase, encoded by GSS; inhibited by AMP (competitive); located in extracellular space, cytosol

Genes (4): GOT1, GCLC, GCLM, GSS

This is the pathway ophthalmate biosynthesis

Identifier: PWY-8043
Synonyms: ophthalmic acid biosynthesis
Pathway class: Other Biosynthesis
Linked pathways: 2-oxobutanoate -> L-cystathionine + H2O => L-cysteine + 2-oxobutanoate + ammonium
Expected taxonomic range: Eukaryota; Cyanobacteriota
Expected taxonomic range: Eukaryota; Cyanobacteriota
